3-oxotetradecanedioyl-CoA + CoA = dodecanedioyl-CoA + acetyl-CoA
Rhea reaction RHEA:40347

Left side:
- 3-oxotetradecanedioyl-CoA [3-oxotetradecanedioyl-CoA(5−)]: CHEBI:77041; formula C35H53N7O20P3S, charge -5; SMILES CC(C)(COP(=O)([O-])OP(=O)([O-])OC[C@H]1O[C@@H](n2cnc3c(N)ncnc32)[C@H](O)[C@@H]1OP(=O)([O-])[O-])[C@@H](O)C(=O)NCCC(=O)NCCSC(=O)CC(=O)CCCCCCCCCCC(=O)[O-]
- CoA [coenzyme A(4−)]: CHEBI:57287; formula C21H32N7O16P3S, charge -4; SMILES CC(C)(COP(=O)([O-])OP(=O)([O-])OC[C@H]1O[C@@H](n2cnc3c(N)ncnc32)[C@H](O)[C@@H]1OP(=O)([O-])[O-])[C@@H](O)C(=O)NCCC(=O)NCCS
Right side:
- dodecanedioyl-CoA [dodecanedioyl-CoA(5−)]: CHEBI:76315; formula C33H51N7O19P3S, charge -5; SMILES CC(C)(COP(=O)([O-])OP(=O)([O-])OC[C@H]1O[C@@H](n2cnc3c(N)ncnc32)[C@H](O)[C@@H]1OP(=O)([O-])[O-])[C@@H](O)C(=O)NCCC(=O)NCCSC(=O)CCCCCCCCCCC(=O)[O-]
- acetyl-CoA [acetyl-CoA(4−)]: CHEBI:57288; formula C23H34N7O17P3S, charge -4; SMILES CC(=O)SCCNC(=O)CCNC(=O)[C@H](O)C(C)(C)COP(=O)([O-])OP(=O)([O-])OC[C@H]1O[C@@H](n2cnc3c(N)ncnc32)[C@H](O)[C@@H]1OP(=O)([O-])[O-]
Reaction SMILES (left to right): CC(C)(COP(=O)([O-])OP(=O)([O-])OC[C@H]1O[C@@H](N2C=NC3=C2N=CN=C3N)[C@H](O)[C@@H]1OP(=O)([O-])[O-])[C@@H](O)C(=O)NCCC(=O)NCCSC(=O)CC(=O)CCCCCCCCCCC(=O)[O-].CC(C)(COP(=O)([O-])OP(=O)([O-])OC[C@H]1O[C@@H](N2C=NC3=C2N=CN=C3N)[C@H](O)[C@@H]1OP(=O)([O-])[O-])[C@@H](O)C(=O)NCCC(=O)NCCS>>CC(C)(COP(=O)([O-])OP(=O)([O-])OC[C@H]1O[C@@H](N2C=NC3=C2N=CN=C3N)[C@H](O)[C@@H]1OP(=O)([O-])[O-])[C@@H](O)C(=O)NCCC(=O)NCCSC(=O)CCCCCCCCCCC(=O)[O-].CC(=O)SCCNC(=O)CCNC(=O)[C@H](O)C(C)(C)COP(=O)([O-])OP(=O)([O-])OC[C@H]1O[C@@H](N2C=NC3=C2N=CN=C3N)[C@H](O)[C@@H]1OP(=O)([O-])[O-]
Status: approved, chemically balanced.
